MNXR103633: RE2202

Reaction: N-retinylidene-N-retinylethanolamine (MNXM114152) = Iso-A2E(9'-cis) (MNXM168013)
Mass and charge balanced.
Compounds:
- N-retinylidene-N-retinylethanolamine (MNXM114152; chebi:71980), C42H58NO, charge 1, SMILES CC1=C(/C=C/C(C)=C/C=C/C2=CC=[N+](CCO)C(/C=C(C)/C=C/C=C(C)/C=C/C3=C(C)CCCC3(C)C)=C2)C(C)(C)CCC1
- Iso-A2E(9'-cis) (MNXM168013; biggM:CE5775), C42H58NO, charge 1, SMILES CC(C=CC1=C(C)CCCC1(C)C)=CC=CC(C)=CC1=CC(C=CC=C(C)C=CC2=C(C)CCCC2(C)C)=CC=[N+]1CCO

The same reaction in each source database:
- BiGG RE2202C (RE2202): Iso-A2E(9'-cis) = N-retinylidene-N-retinylethanolamine
- BiGG RE2203C (RE2203): Iso-A2E(11'-cis) = N-retinylidene-N-retinylethanolamine
- VMH RE2139C: N-retinylidene-N-retinylethanolamine => iso-A2E(11-cis)
- VMH RE2140C: N-retinylidene-N-retinylethanolamine => iso-A2E(9-cis)
- VMH RE2202C: N-retinylidene-N-retinylethanolamine => iso-A2E(9-cis)
- VMH RE2203C: N-retinylidene-N-retinylethanolamine => iso-A2E(11-cis)
